# probable ATP-binding component of ABC transporter (PA3254)

Organism: Pseudomonas aeruginosa PAO1
Location: Cytoplasmic Membrane
General function: transport
Specific function: ATPase activity, hydrolase activity, acting on acid anhydrides, catalyzing transmembrane movement of substances, transporter activity, ATP binding